C20822 <=> C20823
KEGG reaction R10754

[Equation]
C20822 <=> C20823

[Compounds]
- C20822 (C20822, C10H14N2O3S)
- C20823 (C20823, C11H16N2O3S)

[Pathways]
- Carbapenem biosynthesis (map00332)
- Biosynthesis of secondary metabolites (map01110)

[Comment]
- putative methyltransferase
- unclear reaction
